MNXR191698: reaction in the MetaNetX namespace

Reaction: UDP + beta-D-GlcA-(1->4)-beta-D-GlcA-(1->3)-alpha-D-GalNAc-(1->6)-alpha-D-GalNAc-PP-Und + H(+) = UDP-alpha-D-glucuronate + beta-D-GlcA-(1->3)-alpha-D-GalNAc-(1->6)-alpha-D-GalNAc-PP-Und
Mass and charge balanced.
EC numbers: 2.4.1

The same reaction in each source database:
- MetaCyc RXN-18067: UDP-alpha-D-glucuronate + beta-D-GlcA-(1->3)-alpha-D-GalNAc-(1->6)-alpha-D-GalNAc-PP-Und => UDP + beta-D-GlcA-(1->4)-beta-D-GlcA-(1->3)-alpha-D-GalNAc-(1->6)-alpha-D-GalNAc-PP-Und + H+
- ModelSEED rxn48142: UDPglucuronate + beta-D-GlcA-(1->3)-alpha-D-GalNAc-(1->6)-alpha-D-GalNAc-diphospho-ditrans,octacis-undecaprenol = UDP + beta-D-GlcA-(1->4)-beta-D-GlcA-(1->3)-alpha-D-GalNAc-(1->6)-alpha-D-GalNAc-diphospho-ditrans,octacis-undecaprenol
